Pathway figure: Metabolic network to convert formate into transferable methyl groups
Paper: Rewiring Escherichia coli to transform formate into methyl groups. Michael K. F. Mohr, et al. Microb Cell Fact. 2025;24(NA). PMC11887345, F2
Automatic matches of the figure's words to Homo sapiens gene names (unchecked): ATP8A2, WDTC1, DECR1, NOL3, C1S, ACSM3, AHCY

Caption: Metabolic network to convert formate into transferable methyl groups. a Established formate assimilation machinery consisting of MexFTFL, MexMCH and MexMTDA from M. extorquens (together abbreviated as “FCM”) as it is implemented for the generation of synthetic formatotrophic E. coli. b Metabolic pathway for the native generation of C1-H4F metabolites from serine by EcGLYA and glycine by EcGCS for the supply of methyl groups to the SAM regeneration cycle. Heterologous introduction of an MT and supply of the MT substrate, here RgANMT with 2,5-ANP, enable formation of the methylated product and the byproduct SAH, which can be degraded to homocysteine either by EcMTAN and EcLUXS, or by heterologously introduced SAHH. The connection between formate assimilation and C1-H4F supply for the SAM cycle via methylene-H4F is highlighted in light blue; genes deleted in this study are labelled in the corresponding colour of the strains shown in (c). 2,5-ANP - 2,5-aminonitrophenol, ATP - adenosine-5´-triphosphate, ADP - adenosine-5´-diphosphate, C1 - one carbon, DHPD - 4,5-dihydroxy-2,3-pentanedione, H4F - tetrahydrofolate, NAD(P)H - nicotinamide adenine dinucleotide (phosphate), M-2,5-ANP - N-methyl-2,5-aminonitrophenol, SAM - S-adenosylmethionine, SAH - S-adenosylhomocysteine, EcGCS - glycine cleavage system from E. coli, EcGLYA - serine hydroxymethyltransferase from E. coli, EcLUXS - S-ribosylhomocysteine lyase from E. coli, EcMAT - methionine adenosyltransferase from E. coli, EcMETE/EcMETH - methionine synthase from E. coli, EcMETF - methylene-H4F reductase from E. coli, EcMTAN - S-methyl-5´-thioadenosine/SAH nucleosidase from E. coli, EcSERA - 3-phospho-glycerate dehydrogenase from E. coli, EcSERB - phosphoserine phosphatase from E. coli, EcSERC - phosphoserine aminotransferase from E. coli, MexFTFL - formate-H4F ligase from M. extorquens, MexMCH - formyl-H4F cyclohydrolase from M. extorquens, MexMTDA - methylene-H4F dehydrogenase A from M. extorquens, RgANMT - anthranilate N-MT from Ruta graveolens
